GMP biosynthesis via salvage pathway in Shigella flexneri serotype 5b (strain 8401)

Class: Purine metabolism

Sub-pathway: GMP from guanine
Step 1 of 1: Xanthine-guanine phosphoribosyltransferase, gene gpt (SFV_0292), UniProt Q0T7Q9, EC 2.4.2.-, 2.4.2.22
  guanine + 5-phospho-alpha-D-ribose 1-diphosphate => GMP + diphosphate [RHEA:25424]
  xanthine + 5-phospho-alpha-D-ribose 1-diphosphate => XMP + diphosphate [RHEA:10800]
  hypoxanthine + 5-phospho-alpha-D-ribose 1-diphosphate => IMP + diphosphate [RHEA:17973]
  Cofactors: Mg(2+)
  Location: Cell inner membrane; Peripheral membrane protein
  Function: Purine salvage pathway enzyme that catalyzes the transfer of the ribosyl-5-phosphate group from 5-phospho-alpha-D-ribose 1-diphosphate (PRPP) to the N9 position of the 6-oxopurines guanine and xanthine to form the corresponding ribonucleotides GMP (guanosine 5'-monophosphate) and XMP (xanthosine 5'-monophosphate), with the release of PPi. To a lesser extent, also acts on hypoxanthine.
  Evidence for the pathway: by sequence model
